Chang2011_MetabolicNetworkReconstruction_ChlamydomonasReinhardtii (BioModels MODEL1106200000): Sphingolipid metabolism
Organism: Chlamydomonas reinhardtii
10 reactions and 8 genes.

- H+ + Palmitoyl-CoA (n-C16:0CoA) + L-Serine -> 3-Dehydrosphinganine + CO2 + CoA in the cytosol. serine C-palmitoyltransferase (EC 2.3.1.50), encoded by CRv4_Au5.s1.g2199.t1 and CRv4_Au5.s83.g15188.t1.
- 3-Dehydrosphinganine + H+ + NADPH -> NADP+ + Sphinganine in the cytosol. 3-dehydrosphinganine reductase (EC 1.1.1.102), encoded by CRv4_Au5.s17.g7096.t1.
- H+ + NADPH + O2 + Sphinganine -> H2O + NADP+ + Phytosphingosine in the cytosol. sphinganine oxygen oxidoreductase (NADPH, 4-hydroxylating) (EC 1.14.13.169), encoded by CRv4_Au5.s2.g8869.t1.
- FAD + Sphinganine <-> FADH2 + Sphingosine in the cytosol. sphinganine oxidoreductase (EC 1.3.99.-), encoded by CRv4_Au5.s12.g3635.t1 or CRv4_Au5.s17.g7462.t1.
- ATP + Sphingosine -> ADP + H+ + Sphingosine 1-phosphate in the cytosol. sphingosine kinase, encoded by CRv4_Au5.s12.g3675.t1.
- H2O + Sphingosine 1-phosphate -> Phosphate + Sphingosine in the cytosol. sphingosine 1-phosphate phosphatase (EC 3.1.3.4), no gene assigned.
- Sphingosine 1-phosphate -> Ethanolamine phosphate + Hexadecenal in the cytosol. sphingosine 1-phosphate aldolase, encoded by CRv4_Au5.s3.g10256.t1.
- ATP + Sphinganine -> ADP + H+ + Sphinganine 1-phosphate in the cytosol. sphinganine kinase (EC 2.7.1.91), encoded by CRv4_Au5.s12.g3675.t1.
- H2O + Sphinganine 1-phosphate -> Phosphate + Sphinganine in the cytosol. sphinganine 1-phosphate phosphatase (EC 3.1.3, 3.1.3.-, 3.1.3.4), no gene assigned.
- Sphinganine 1-phosphate -> Ethanolamine phosphate + Hexadecanal in the cytosol. sphinganine 1-phosphate aldolase, encoded by CRv4_Au5.s3.g10256.t1.